Organism: Bos taurus
Type: enzyme
EC: 3.6.5.2
General function: Involved in GTP binding
Specific function: Involved in transport from the endoplasmic reticulum to the Golgi apparatus. Activated by the guanine nucleotide exchange factor PREB. Involved in the selection of the protein cargo and the assembly of the COPII coat complex (By similarity).

Associated metabolites:
Magnesium

Protein: GTP-binding protein SAR1b (gene SAR1B, UniProt Q3T0T7, BMDBP01594)